Organism: Bos taurus
Type: enzyme
General function: Amino acid transport and metabolism

## Associated metabolites
L-Histidine; L-Glutamine

Protein: Solute carrier family 38, member 3 (gene SLC38A3, UniProt Q5BIN7, BMDBP02098)